RHEA:68032: (S)-cystathionine ketimine + NADH + 2 H(+) = (3R,5S)-2,3,5,6,7-pentahydro-1,4-thiazepine-3,5-dicarboxylate + NAD(+)

Left side:
- (S)-cystathionine ketimine [(S)-cystathionine ketimine(2−)]: CHEBI:176808; formula C7H7NO4S, charge -2; SMILES O=C([O-])C1=N[C@H](C(=O)[O-])CCSC1
- NADH [NADH(2−)]: CHEBI:57945; formula C21H27N7O14P2, charge -2; SMILES NC(=O)C1=CN([C@@H]2O[C@H](COP(=O)([O-])OP(=O)([O-])OC[C@H]3O[C@@H](n4cnc5c(N)ncnc54)[C@H](O)[C@@H]3O)[C@@H](O)[C@H]2O)C=CC1
- 2 x H(+) [hydron]: CHEBI:15378; formula H, charge 1; SMILES [H+]
Right side:
- (3R,5S)-2,3,5,6,7-pentahydro-1,4-thiazepine-3,5-dicarboxylate [(3R,5S)-2,3,5,6,7-pentahydro-1,4-thiazepine-3,5-dicarboxylate(1−)]: CHEBI:176810; formula C7H10NO4S, charge -1; SMILES O=C([O-])[C@@H]1CCSC[C@@H](C(=O)[O-])[NH2+]1
- NAD(+) [NAD(1−)]: CHEBI:57540; formula C21H26N7O14P2, charge -1; SMILES NC(=O)c1ccc[n+]([C@@H]2O[C@H](COP(=O)([O-])OP(=O)([O-])OC[C@H]3O[C@@H](n4cnc5c(N)ncnc54)[C@H](O)[C@@H]3O)[C@@H](O)[C@H]2O)c1
Reaction SMILES (left to right): O=C([O-])C1=N[C@H](C(=O)[O-])CCSC1.NC(=O)C1=CN([C@@H]2O[C@H](COP(=O)([O-])OP(=O)([O-])OC[C@H]3O[C@@H](N4C=NC5=C4N=CN=C5N)[C@H](O)[C@@H]3O)[C@@H](O)[C@H]2O)C=CC1.[H+].[H+]>>O=C([O-])[C@@H]1CCSC[C@@H](C(=O)[O-])[NH2+]1.NC(=O)C1=CC=C[N+]([C@@H]2O[C@H](COP(=O)([O-])OP(=O)([O-])OC[C@H]3O[C@@H](N4C=NC5=C4N=CN=C5N)[C@H](O)[C@@H]3O)[C@@H](O)[C@H]2O)=C1
Status: approved, chemically balanced.

Enzymes curated in Swiss-Prot (5 proteins, 5 organisms):
- Bos taurus (Bovine): CRYM, Ketimine reductase mu-crystallin (Q2KHX6; physiological direction left-to-right; experimental; PMID:3191146)
- Homo sapiens (Human): CRYM, Ketimine reductase mu-crystallin (Q14894; physiological direction left-to-right; by similarity)
- Macropus fuliginosus (Western gray kangaroo) (Kangurus fuliginosus): CRYM, Ketimine reductase mu-crystallin (Q28488; physiological direction left-to-right; by similarity)
- Mus musculus (Mouse): Crym, Ketimine reductase mu-crystallin (O54983; physiological direction left-to-right; by similarity)
- Rattus norvegicus (Rat): Crym, Ketimine reductase mu-crystallin (Q9QYU4; physiological direction left-to-right; by similarity)

Literature: PMID:3371353, PMID:21332720
